Candidate Homo sapiens genes, from OCR of the figure and alias matching: GLA, ACSL4, LPCAT3, POR, ADA, ACSL3, FASN, DHFR

Caption: Lipid metabolism and alternative pathways in ferroptosis regulation. Lipid peroxides in ferroptosis predominantly originate from phospholipid-polyunsaturated fatty acids (PL-PUFAs), especially phosphatidylethanolamines containing arachidonic acid (PE-AA) or adrenic acid (PE-AdA). Free PUFAs are first activated by acyl-CoA synthetase long-chain family member 4 (ACSL4) and subsequently esterified into membrane phospholipids by lysophosphatidylcholine acyltransferase 3 (LPCAT3), forming substrates prone to lipid peroxidation (LPO). These substrates are then oxidized by lipoxygenases (ALOXs) or cytochrome P450 oxidoreductase (POR), generating phospholipid hydroperoxides (PLOOHs) that damage membranes and trigger ferroptosis. In contrast, saturated fatty acids (SFAs) synthesized by fatty acid synthase (FASN) are converted by stearoyl-CoA desaturase 1 (SCD1) into monounsaturated fatty acids (MUFAs), which are subsequently activated by ACSL3. MUFAs compete with PUFAs for phospholipid incorpotation, thereby reducing PUFAs content and limiting LPO. To counteract ferroptosis, cells deploy multiple antioxidant and membrane repair systems, including the FSP1-CoQ10 axis, the mitochondrial DHODH-CoQ10 pathway, the GCH1-BH4 system, ESCRT-III-mediated membrane remodeling, and enzymatic degradation of oxidized phospholipids by calcium-independent phospholipase A2β (iPLA2β)
Paper: Ferroptosis in cancer toward molecular insights and clinical translation in pancreatic cancer. Qun Chen, et al. Mol Cancer. 2026;25(NA). PMC12952060, F4
Pathway figure: Lipid metabolism and alternative pathways in ferroptosis regulation
